Ncor1, nuclear receptor co-repressor 1 (Rattus norvegicus)
==========================================================

Lipid-related gene in the LIPID MAPS Proteome Database (LMP012650). Gene ID 54299.

Synonyms: Rxrip13;
Alternate names: nuclear receptor corepressor 1; NCoR; N-CoR; N-CoR1; N-Cor/SMRT corepressor Rip13; N-Cor/SMRT corepressor, Rip13;
Map Location: 10q24
Summary: expressed in skeletal muscle [RGD, Feb 2006]
Function: Mediates transcriptional repression by certain nuclear receptors. Part of a complex which promotes histone deacetylation and the formation of repressive chromatin structures which may impede the access of basal transcription factors. Participates in the transcriptional repressor activity produced by BCL6 (By similarity). {ECO:0000250}.
Ptm: Ubiquitinated; mediated by SIAH2 and leading to its subsequent proteasomal degradation. {ECO:0000250}.
Similarity: Belongs to the N-CoR nuclear receptor corepressors family. {ECO:0000305}.
Subcellular Location: Nucleus {ECO:0000250}.
Subunit: Forms a large corepressor complex that contains SIN3A/B and histone deacetylases HDAC1 and HDAC2. This complex associates with the thyroid receptor (TR) and the retinoid acid receptor (RAR) in the absence of ligand. Interacts directly with RARA; the interaction is facilitated with RARA trimethylation. Component of the N-Cor repressor complex, at least composed of CBFA2T3, HEXIM1, NCOR1, NCOR2, HDAC3, TBL1X, TBL1XR1, CORO2A and GPS2. Interacts with ZBTB33; the interaction serves to recruit the N-CoR complex to promoter regions containing methylated CpG dinucleotides. Interacts with TRIM28 and KDM3A. Interacts (via the RD1 domain) with BAZ1A (via its N-terminal); the interaction corepresses a number of NCOR1-regulated genes. Interacts with BCL6, C1D, DACH1, HEXIM1, HDAC7, RORA, RORC, SAP30, SIAH2, SIN3A and SIN3B. May interact with DEAF1. Interacts with RXRA (By similarity). {ECO:0000250}.
KEGG pathways: Thyroid hormone signaling pathway; Transcriptional misregulation in cancer
GO function: chromatin binding (IDA); estrogen receptor binding (IPI); peroxisome proliferator activated receptor binding (IPI); protein domain specific binding (IPI); retinoic acid receptor binding (IPI); retinoid X receptor binding (IPI); RNA polymerase II regulatory region DNA binding (IDA)
GO process: cerebellum development (IEP); chromatin modification (IEA); lactation (IEP); negative regulation of gene expression (IMP); negative regulation of transcription, DNA-templated (IMP); positive regulation of cell proliferation (IMP); skeletal muscle tissue development (IEP); transcription, DNA-templated (IEA)
GO component: cytoplasm (IDA); nucleus (IDA); perinuclear region of cytoplasm (IDA)